# nimodipine
Type: chemical
Organism: Homo sapiens
Identifier: CHEBI:7575

Targets:
nimodipine (chemical) down-regulates the activity of NR3C2 by chemical inhibition. PMID 18250364